Antiplatelet Agents Affecting GPCR Signaling Implicated in Tumor Metastasis
Antiplatelet Agents Affecting GPCR Signaling Implicated in Tumor Metastasis. Gianenrico Rovati, et al. Cells. 2022 Feb;11(4):725. PMC8870128, F2

Pathway of prostanoid and 12-hydroxyeicosatetraenoic acid biosynthesis. Free arachidonic acid is metabolized into: (i) prostaglandin (PG)G2 and then into PGH2 through the catalytic activity of cyclooxygenase; PGH2 is then converted into prostanoids (prostaciclyn (PGI2), PGE2, PGF2a, PGD2, and TXA2) by tissue- and cell-specific isomerases; (ii) 12S-hydroperoxyeicosatetraenoic acid (12S-HpETE) by the activity of 12-lipoxygenase (12-LOX) and then subsequently reduced to 12S-hydroxyeicosatetraenoic acid (12S-HETE). Once formed, prostanoids and 12S-HETE bind to their specific G protein-coupled receptors: the E prostanoid receptor (EP) 1, EP2, EP3, and EP4 subtypes of the PGE2 receptor; the PGD receptor (DP1 and CRTH-2); the PGF2a receptor (FP); the PGI2 receptor (IP); the thromboxane receptor (TPa and TPb), and GPR31. These receptors activate various intracellular signaling pathways which mediate the effects of receptor activation on cell function. Abbreviations: CRTH-2, chemoattractant receptor-homologous molecule expressed on T helper 2 cells; MEK, mitogen-activated protein kinase kinase; ERK, extracellular-signal regulated kinases; NFkB, nuclear factor kappaB; cAMP, cyclic adenosine 3′,5′-monophosphate; PI3K, phosphatidylinositol 3-kinase; IP3, inositol trisphosphate.

Text mining of the figure suggests these Homo sapiens genes: PGD, PGF, GPR31
Text mining of the figure suggests these Mus musculus genes: oh, Pgd, Pgf, Gpr31, tp
